The Threonine/Serine Exporter (ThrE) Family (TC 2.A.79)

Transporter Classification Database family. Class 2: Electrochemical Potential-driven Transporters; subclass 2.A: Porters (uniporters, symporters, antiporters). 12 transport systems.

2.A.79.1.1  Threonine/Serine exporter, ThrE (10 TMSs; DUF1212; Eggeling & Sahm, 2003)
  Example: ThrE of Corynebacterium glutamicum (Q79VD1) [Bacteria, archaea and eukarya]
  Substrates: L-threonine, serine
  Protein: Q79VD1 - THREONINE EXPORT CARRIER -   - 11 TMS - Cell membrane / Multi-pass membrane protein
  PMIDs: 12948626, 11514515
  Pfam: PF06738

2.A.79.1.2  ThrE homologue
  Example: ThrE homologue of Myxococcus xanthus [Proteobacteria]
  Substrates: L-threonine
  Protein: Q1DBY8 - Putative membrane protein - Myxococcus xanthus (strain DK 1622) - 10 TMS

2.A.79.1.3  ThrE homologue
  Example: ThrE homologue of Propionibacterium acnes [Actinobacterium]
  Substrates: L-threonine
  Protein: G7U9U2 - Putative uncharacterized protein - Propionibacterium acnes ATCC 11828 - 10 TMS

2.A.79.1.4  PF06738 family protein
  Example: PF06738 family protein of Fusobacterium nucleatum [Fusobacteria]
  Protein: H1HDR4 - Putative uncharacterized protein - Fusobacterium nucleatum subsp. animalis OT 420 - 4 TMS

2.A.79.1.5  Putative 2-component glycine/alanine porter
  Example: Putative gly/ala porter of Treponema denticola [Spirochaetes]
  Substrates: glycine, alanine
  Proteins: Q73PT4 - Membrane protein, putative - Treponema denticola (strain ATCC 35405 / CIP 103919 / DSM 14222) - 5 TMS; TDE_RS03435 (Q73PT5) - Membrane protein, putative - Treponema denticola (strain ATCC 35405 / CIP 103919 / DSM 14222) - 5 TMS

2.A.79.1.6  Uncharacterized protein of 147 aas and 5 TMSs.
  Example: UP of Clostridium clariflavum
  Protein: G8LW83 - Uncharacterized protein - Clostridium clariflavum (strain DSM 19732 / NBRC 101661 / EBR45) - 5 TMS

2.A.79.1.7  Uncharacterized protein of 142 aas
  Example: UP of Paenibacillus sp. FSL H8-237
  Protein: W4C0M8 - Uncharacterized protein - Paenibacillus sp. FSL H8-237 - 5 TMS

2.A.79.1.8  Uncharacterized protein of 430 aas and 10 TMSs in a 5 + 5 spatial arrangement.
  Example: UP of Mobilicoccus pelagius
  Protein: H5UT10 - Putative uncharacterized protein - Mobilicoccus pelagius NBRC 104925 - 10 TMS

2.A.79.1.9  Uncharacterized protein of 606 aas and 9 or 10 TMSs
  Example: UP of Mucor circinelloides (Mucormycosis agent) (Calyptromyces circinelloides)
  Protein: S2K0C0 - Uncharacterized protein - Mucor circinelloides f. circinelloides (strain 1006PhL) (Mucormycosis agent) - 9 TMS

2.A.79.1.10  Pheromone-regulated membrane protein 10 of 1150 aas and 10 - 12 TMSs. CDD shows YjjP (DUF1212) and ProP (MFS) domains overlapping in the C-terminal transmembrane region. The N-terminal soluble domains shows sequence similarity to Insecticidal Vegetative Protein-3 Family (TC# 1.C.105.2.7; e-8).
  Example: Pheromone-regulated protein 10 of Candida albicans (Yeast)
  Protein: CAWG_05545 (C4YTQ0) - Pheromone-regulated membrane protein 10 - Candida albicans (strain WO-1) (Yeast) - 12 TMS - Membrane / Multi-pass membrane protein

2.A.79.2.1  Protein of unknown function, YjjP (5TMSs; DUF1212). Regulated by H-NS (Stratmann et al. 2008).
  Example: YjjP of E.coli (Q8FA71) [Bacteria]
  Substrates: malate(2-), succinate(2-), fumarate(2-)
  Proteins: yjjP (P0ADD5) - Probable succinate transporter subunit YjjP - Escherichia coli (strain K12) - 4 TMS; yjjB (P0ADD2) - Probable succinate transporter subunit YjjB - Escherichia coli (strain K12) - 4 TMS

2.A.79.2.2  DUF1212 homologue
  Example: DUF1212 homologue of Rhodopseudomonas palustris [Proteobacteria]
  Protein: Q6N6R6 - Putative uncharacterized protein - Rhodopseudomonas palustris (strain ATCC BAA-98 / CGA009) - 4 TMS